Reaction: Quinidine <-> Quinidine (SABIO-RK)

Rattus norvegicus: enzyme, Slc22a1 (Q63089). Source: Electrogenic properties and substrate specificity of the polyspecific rat cation transporter rOCT1 (PMID 8955087).
  - Quinidine => Quinidine